2-amino-3-carboxymuconate semialdehyde degradation to glutaryl-CoA (MetaCyc pathway)

7 reactions in ModelSEED biochemistry, ordered through shared intermediates.

1. H+ + 2-Amino-3-carboxymuconate semialdehyde => CO2 + 2-Aminomuconate semialdehyde
  2-Amino-3-carboxymuconate semialdehyde carboxy-lyase, rxn03003; EC 4.1.1.45
2. H2O + NAD + 2-Aminomuconate semialdehyde => NADH + 2 H+ + o-Aminomuconate
  2-Aminomuconate semialdehyde:NAD+ 6-oxidoreductase, rxn02744; EC 1.2.1.32; dG'0 -8.5 +/- 0.4 kcal/mol (eQuilibrator)
3. H2O + NADH + H+ + o-Aminomuconate => NAD + NH3 + 2-Oxoadipate
  R01937, rxn01421; EC 1.5.1.-
4. NAD + CoA + 2-Oxoadipate <=> NADH + CO2 + Glutaryl-CoA
  2-oxoadipate dehydrogenase complex, rxn01418; EC 1.2.4.2, 1.8.1.4, 2.3.1.61
5. H2O + o-Aminomuconate => NH3 + (2Z)-5-oxohex-2-enedioate
  2-aminomuconate aminohydrolase, rxn18182; EC 3.5.99.5; dG'0 -6.6 +/- 0.6 kcal/mol (eQuilibrator)
6. H2O + o-Aminomuconate => NH3 + (3E)-2-oxohex-3-enedioate
  unnamed reaction, rxn42805; EC 3.5.99.5; dG'0 -6.6 +/- 0.6 kcal/mol (eQuilibrator)
7. NADH + H+ + (3E)-2-oxohex-3-enedioate => NAD + 2-Oxoadipate
  unnamed reaction, rxn44063; dG'0 -14.7 +/- 0.6 kcal/mol (eQuilibrator)

Classes: L-tryptophan Degradation; Carboxylate Degradation; Proteinogenic Amino Acid Degradation; Amino Acid Degradation; Degradation/Utilization/Assimilation

Contained in: L-tryptophan degradation III (eukaryotic); L-tryptophan degradation XI (mammalian, via kynurenine)